MNXR203122: reaction in the MetaNetX namespace

Reaction: H(+) (MNXM1) + 2-hydroxylamino-4,6-dinitrotoluene (MNXM2475) + NADPH (MNXM738702) = 2-amino-4,6-dinitrotoluene (MNXM3456) + NADP(+) (MNXM5) + H2O (WATER)
Mass and charge balanced.

The same reaction in each source database:
- Rhea 80107: 2-hydroxylamino-4,6-dinitrotoluene + NADPH + H(+) = 2-amino-4,6-dinitrotoluene + NADP(+) + H2O
